CALB2 (Homo sapiens): relations recorded in Comparative Toxicogenomics Database
This database curates links between chemicals and genes. Its gene-to-gene pairs are inferred by rule, often only because both genes are linked to the same chemical, so the cited papers may not show a direct effect.

CALB2 has its expression controlled by INS [PMID 28628672]; NOG [PMID 27188386].
CALB2 has its state changed by ABCC1 [PMID 12018890, 23052202, 26598702]; AQP9 [PMID 15336539, 16968895, 19100828, 23563754, 25953102, 26598702]; CSF3 [PMID 22940758, 26598702]; SLC2A1 [PMID 17064664, 26598702].
CALB2 is affected by 17beta-estradiol [PMID 14699072, 17121429, 17962382]; 2-palmitoylglycerol [PMID 37199045]; 3-isobutyl-1-methyl-7H-xanthine [PMID 28628672]; 3-methylcholanthrene [PMID 20348232]; 5-fluorouracil [PMID 16510598]; Arsenic [PMID 32525701]; Arsenic Trioxide [PMID 26598702]; BKM120 [PMID 36139627]; Bisphenol B [PMID 34186270]; Butylparaben [PMID 17121429]; CGP 52608 [PMID 28238834]; Lactic Acid [PMID 30851411]; Licochalcone B [PMID 33647349]; N-Nitrosopyrrolidine [PMID 32234424]; O-methyleugenol [PMID 32234424]; aflatoxin B1 [PMID 32234424]; asbestos [PMID 22076105]; benzo[a]pyrene [PMID 32234424]; bis(2-ethylhexyl) phthalate [PMID 31163220]; bisphenol A [PMID 15901920, 25181051, 28628672, 31715268, 32156529, 32926169 and 2 more]; bisphenol F [PMID 28628672, 34186270]; butanal [PMID 26079696]; cadmium atom [PMID 21694771]; carmustine [PMID 15980968]; copper(II) sulfate [PMID 19549813].
CALB2 is affected by crocidolite asbestos [PMID 21570478]; cyclosporin A [PMID 20106945]; cytarabine [PMID 21198554]; dexamethasone [PMID 28628672]; dorsomorphin [PMID 27188386]; doxorubicin [PMID 30031762]; ethylparaben [PMID 37690743]; hydroquinone [PMID 31256213]; indometacin [PMID 28628672]; lead(0) [PMID 28903495]; methylisothiazolinone [PMID 31629900]; methylmercury chloride [PMID 28001369, 34089799]; methylparaben [PMID 17121429]; nickel atom [PMID 25583101]; oxaliplatin [PMID 16510598]; panobinostat [PMID 26272509, 27188386]; pentanal [PMID 26079696]; raloxifene hydrochloride [PMID 17962382]; sodium arsenite [PMID 28589171, 29301061, 29319823, 34032870]; sotorasib [PMID 36139627]; temozolomide [PMID 31758290]; trametinib [PMID 36139627]; trichostatin A [PMID 24935251]; triclosan [PMID 30510588]; valproic acid [PMID 24383497, 24935251, 28001369].
CALB2 is in a complex with AHR; RORA.